A compound

Properties
Formula: C6H4Br2O2
Exact mass: 265.8578
Mol weight: 267.90

Reactions
3,4-Dihydroxybenzoate + 2 NADPH + 2 Bromide + 2 Oxygen + 4 H+ <=> this compound + 2 NADP+ + CO2 + 4 H2O (R12018, EC 1.14.19.55)
3-Bromo-4,5-dihydroxybenzoate + NADPH + Bromide + Oxygen + 2 H+ <=> this compound + NADP+ + CO2 + 2 H2O (R12020, EC 1.14.19.55)

Name of this compound: 3,5-Dibromobenzene-1,2-diol
KEGG compound C21852
